An enzyme

This enzyme is Transferred to 7.2.2.13.
EC 3.6.3.9
Class: Hydrolases > Acting on acid anhydrides > Acting on acid anhydrides to catalyse transmembrane movement of substances

[Comment]
- Transferred entry: Na+/K+-exchanging ATPase. Now EC 7.2.2.13, Na+/K+-exchanging ATPase

[History]
- EC 3.6.3.9 created 1984 as EC 3.6.1.37, transferred 2000 to EC 3.6.3.9, modified 2001, deleted 2018
